Organism: Homo sapiens
Source: PanglaoDB, cell type

Members (8):
1. ACTA2, CNN1, MYH11, P06281, P21300, REN, TH, TRPV4

Category: Juxtaglomerular cells